FMN biosynthesis in Pyrobaculum aerophilum (strain ATCC 51768 / DSM 7523 / JCM 9630 / CIP 104966 / NBRC 100827 / IM2)

Class: Cofactor biosynthesis

Sub-pathway: FMN from riboflavin (CTP route)
Step 1 of 1: Riboflavin kinase, gene ribK (PAE2157), UniProt Q8ZVR7, EC 2.7.1.161
  riboflavin + CTP = CDP + FMN + H(+) [RHEA:25021]
  Cofactors: Mg(2+)
  Function: Catalyzes the CTP-dependent phosphorylation of riboflavin (vitamin B2) to form flavin mononucleotide (FMN).
